Reaction: UDP-D-glucose + 1-Deoxy-1-fluoro-beta-D-fructose <-> UDP + 1'-Deoxy-1'-fluoro-beta-D-fructofuranosyl-alpha-D-glucopyranoside (SABIO-RK)

Solanum tuberosum: sucrose synthase (EC 2.4.1.13), P10691.
  UDP-D-glucose + 1-Deoxy-1-fluoro-beta-D-fructose => 1'-Deoxy-1'-fluoro-beta-D-fructofuranosyl-alpha-D-glucopyranoside + UDP; rate law Michaelis-Menten; recombinant; pH 8, 30 °C; Vmax 5.483e-05 katal g^-1, kcat 21.7 s^-1, concentration(UDP-D-glucose) 0.002 M, kcat/Km(1-Deoxy-1-fluoro-beta-D-fructose) 3500 M^-1 s^-1, Km(1-Deoxy-1-fluoro-beta-D-fructose) 0.00628 M